Adefovir
KEGG compound C11277
Also called: PMEA; 9-(2-Phosphonylmethoxyethyl)adenine

Properties
- Formula: C8H12N5O4P
- Exact mass: 273.0627
- Mol weight: 273.19

Pathways
- Bile secretion (map04976)

Classification
- Prodrugs [br08324.html]

Comment
- Same as: D02768

Cross-references
- CAS: 106941-25-7
- PubChem: 13454
- ChEBI: 2469
- PDB-CCD: 5HG[PDBj]
- J-GLOBAL: J291.907I
